MNXR184232: reaction in the MetaNetX namespace

Reaction: 2-all trans-hexaprenyl-6-methoxy-3-methylaminophenol (MNXM147723) + 5 H(+) (MNXM1) + 4 Reduced-ferredoxins (MNXM681091) + O2 (MNXM735438) = 4 Oxidized-ferredoxins (MNXM588581) + NH4(+) (MNXM729302) + 5-methoxy-2-methyl-3-(all-trans-hexaprenyl)benzene-1,4-diol (MNXM738175) + H2O (WATER)
Mass and charge balanced.
Compounds:
- 2-all trans-hexaprenyl-6-methoxy-3-methylaminophenol (MNXM147723; metacycM:CPD-15195), C38H59NO2, charge 0, SMILES COC1=C(N)C(C/C=C(\C)CC/C=C(\C)CC/C=C(\C)CC/C=C(\C)CC/C=C(\C)CCC=C(C)C)=C(C)C(O)=C1
- H(+) (MNXM1; mnx:PROTON), H, charge 1, SMILES [H+]
- Reduced-ferredoxins (MNXM681091; seedM:cpd28082), Fe2S2*8, charge 5, SMILES [*][*][Fe+2]1([*][*])S[Fe+3]([*][*])([*][*])S1
- O2 (MNXM735438; chebi:15379), O2, charge 0, SMILES O=O
- Oxidized-ferredoxins (MNXM588581; seedM:cpd27757), Fe2S2*8, charge 6, SMILES [*][*][Fe+3]1([*][*])S[Fe+3]([*][*])([*][*])S1
- NH4(+) (MNXM729302; chebi:28938), H4N, charge 1, SMILES [H][N+]([H])([H])[H]
- 5-methoxy-2-methyl-3-(all-trans-hexaprenyl)benzene-1,4-diol (MNXM738175; chebi:61473), C38H58O3, charge 0, SMILES COC1=C(O)C(C/C=C(\C)CC/C=C(\C)CC/C=C(\C)CC/C=C(\C)CC/C=C(\C)CCC=C(C)C)=C(C)C(O)=C1
- H2O (WATER; mnx:WATER), H2O, charge 0, SMILES [H]O[H]

The same reaction in each source database:
- ModelSEED rxn41750: O2 + 5 H+ + 4 Reduced-ferredoxins + 2-hexaprenyl-3-methyl-6-methoxyaminophenol = H2O + NH3 + 2-hexaprenyl-3-methyl-6-methoxy-1,4-benzoquinol + 4 Oxidized-ferredoxins
